PCP2 (Homo sapiens): relations recorded in Comparative Toxicogenomics Database

PCP2 is affected by 17beta-estradiol [PMID 31614463]; benzo[a]pyrene [PMID 27901495]; cisplatin [PMID 27392435]; paracetamol [PMID 22230336]; sunitinib [PMID 31533062]; valproic acid [PMID 25979313].